MNXR156910: Exchange of 1-Linoleoylglycerol

Reaction: 3-(9Z,12Z)-octadecadienoyl-sn-glycerol [side 1] = 3-(9Z,12Z)-octadecadienoyl-sn-glycerol [side 2]
Mass and charge balanced. Transport between compartments.

The same reaction in each source database:
- BiGG EX_maglinl_hs_e (Exchange of 1-Linoleoylglycerol): 1-Linoleoylglycerol [model boundary] = 1-Linoleoylglycerol [extracellular]
